Organism: Drosophila melanogaster

Receptors in cell-cell communication lists:
[this ligand] (Cadherin-99C): listed by FlyPhoneDB2; other; high rank; annotation

Ligand: Cad99C
Protein name: Cadherin-99C